Cadm1 (MGI:MGI:1889272)
Organism: Mus musculus
Type: Gene Ontology causal activity model

Annotated activities:
- Cadm1 acts causally upstream of or within synapse assembly [direct assay: PMID 12202822]
- Cadm1 acts causally upstream of or within unidimensional cell growth (occurs in sperm; occurs in testis) [mutant phenotype: PMID 18055550]
- Cadm1 acts causally upstream of or within calcium-independent cell-cell adhesion [direct assay: PMID 12202822]
- Cadm1 acts causally upstream of or within bone development [mutant phenotype: PMID 22876197]
- Cadm1 acts causally upstream of or within cell adhesion [direct assay: PMID 12202822]
- Cadm1 has protein binding; input Pard3 [physical interaction: PMID 18055550]
- Cadm1 has protein binding; input Cask [physical interaction: PMID 12202822]
- Cadm1 has protein binding; input Jam3 [physical interaction: PMID 18055550]
Other statements:
- Cadm1 (located in axon (part of CNS neuron (sensu Vertebrata); part of cerebral cortex)) [direct assay: PMID 15707673]
- Cadm1 (located in cell body fiber (part of neuron)) [direct assay: PMID 21482734]
- Cadm1 (located in cell-cell junction) [direct assay: PMID 22512338]
- Cadm1 (located in dendrite (part of cerebral cortex; part of CNS neuron (sensu Vertebrata))) [direct assay: PMID 15707673]
- Cadm1 (located in plasma membrane (part of CNS neuron (sensu Vertebrata); part of cerebral cortex)) [direct assay: PMID 15707673]
- Cadm1 (located in synapse) [direct assay: PMID 12202822]
- Cadm1 (located in synaptic vesicle) [direct assay: PMID 12202822]
- Cadm1 (located in varicosity (part of neuron)) [direct assay: PMID 21482734]